Relations of Homo sapiens UQCR11 in PathBank, through Pathway Commons
The pairs below are inferred automatically from reactions and complexes. Any citations are for those, not for the pair itself.

UQCR11 catalyses a step that follows the step catalysed by FECH; FTMT; PCCA; PCCB.